RGMA: pathway-derived functional interactions
Reactome functional interaction network. Organism: Homo sapiens.

- RGMA acts on [activation] SMAD5, SMAD9, TAB1, TAB2.
- RGMA acts on and is inhibited (-) by [activation, inhibition] MAP3K7, SMAD6.
- RGMA is functionally linked, without direction, to [same complex, shared input] BMP2, BMP4, BMPR1A, BMPR1B, BMPR2, FST, NEO1, PPP1CA, PPP1R15A, SMAD7, SMURF1, XIAP, ZFYVE16.
- RGMA is functionally linked, without direction, to [shared input] AHSG, BAMBI, CER1, CHRD, CHRDL1, GREM1, NOG, SMAD1, SOSTDC1.